Sstr3 (MGI:MGI:98329)
GO-CAM causal activity model. Organism: Mus musculus.

Annotated activities:
- Sstr3 has signaling receptor binding; input Mchr1; occurs in hippocampus CA1; occurs in neuron [physical interaction: PMID 23029470]
Other statements:
- Sstr3 (located in ciliary membrane) [direct assay: PMID 22179047]
- Sstr3 (located in cilium (part of hippocampal neuron)) [direct assay: PMID 28154160]
- Sstr3 (located in cilium (part of inner medullary collecting duct)) [direct assay: PMID 22718903]
- Sstr3 (located in cilium) [sequence orthology: PMID 28154160]
- Sstr3 (located in non-motile cilium (part of hypothalamus medial zone; part of neuron)) [direct assay: PMID 23351594]
- Sstr3 (located in non-motile cilium (part of hypothalamus; part of neuron)) [direct assay: PMID 23029470]
- Sstr3 (located in non-motile cilium (part of neuron; part of hippocampus CA1)) [direct assay: PMID 23029470]
- Sstr3 (located in non-motile cilium (part of neuron; part of hippocampus CA3)) [direct assay: PMID 23351594]
- Sstr3 (located in non-motile cilium (part of neuron; part of piriform cortex)) [direct assay: PMID 23029470]
- Sstr3 (located in non-motile cilium) [direct assay: PMID 22832925]
- Sstr3 (located in plasma membrane) [direct assay: PMID 23029470]